Pathway figure: The simplified N-glycan biosynthetic pathway [, ]
Paper: Variation of acharan sulfate and monosaccharide composition and analysis of neutral N-glycans in African giant snail (Achatina fulica). Youmie Park, et al. Glycoconj J. ;25(9):863-877. PMC2630192, F1
Possible Homo sapiens genes, matched automatically to the figure's text: MAN2C1, NDUFB3, TNFAIP1, NDUFA6, BDKRB1
